EC 2.7.4.9, dTMP kinase (SABIO-RK enzyme)
Other names: ATP:dTMP phosphotransferase; thymidine monophosphate kinase; thymidylate kinase; thymidylate monophosphate kinase; thymidylic acid kinase; thymidylic kinase; deoxythymidine 5'-monophosphate kinase; TMPK; thymidine 5'-monophosphate kinase
Class: Transferases > Transferring phosphorous-containing groups > Phosphotransferases with a phosphate group as acceptor

Reactions measured:
- ATP + dTMP <-> ADP + dTDP
- ATP + dUMP <-> ADP + dUDP
- ATP + Thiamine monophosphate <-> ADP + Thiamine diphosphate
- ATP + 3'-F-TMP <-> ADP + 3'-F-TDP
- ATP + Dehydro-TMP <-> ADP + Dehydro-TDP
- ATP + 5-Bromo-dUDP <-> ADP + 5-Bromo-dUDP
- ATP + 5-I-dUMP <-> ADP + 5-I-dUDP
- ATP + 5-F-dUMP <-> ADP + 5-F-dUDP